Organism: Homo sapiens

Regulation collected from pathway and interaction resources:
1. Signalling regulators without a cited paper, each activates [this gene product]: ATF2, CALCA, JUN, LIF, PLD1, SMAD3 [Wang]
2. Signalling regulators without a cited paper, each inhibits [this gene product]: BCHE, TG [Wang]
3. SP1 (Transcription factor Sp1) induces transcription of [this gene product] [ExTRI, ORegAnno, PAZAR, TFactS, DoRothEA confidence D; PMID 15576380, 1846185, 24315822, 2677669, 7829523, 9571041]
4. EGR1 (Early growth response protein 1) induces transcription of [this gene product] [DoRothEA-A, ExTRI, ORegAnno, PAZAR, RegNetwork, TFactS, TRED, TRRUST, DoRothEA confidence A; PMID 7559515, 7829523, 9571041, 9789819]
5. TFAP2A (Transcription factor AP-2-alpha) represses transcription of [this gene product] [DoRothEA-A, ExTRI, PAZAR, RegNetwork, TRED, TRRUST, DoRothEA confidence A; PMID 7559515, 8610173, 9571041]
6. CREB1 (Cyclic AMP-responsive element-binding protein 1) induces transcription of [this gene product] [ExTRI, NTNU.Curated, RegNetwork, TRED, DoRothEA confidence D; PMID 11312608]
7. SMAD3 (SMAD family member 3) induces transcription of [this gene product] [ExTRI, GEREDB, NTNU.Curated; PMID 19468687]
8. Transcription factors without a cited paper, each induces transcription of [this gene product]: GABPA [TFactS]
9. hsa-miR-212-3p targets the mRNA of [this gene product] [miRTarBase; PMID 23974008]
10. 10248127 inhibits [this gene product] [SIGNOR; PMID 17888667]
11. 44436444 inhibits [this gene product] [SIGNOR; PMID 17888667]
12. 9843116 inhibits [this gene product] [SIGNOR; PMID 17888667]
13. Small molecules without a cited paper, each acts on [this gene product]: 2723601 [CancerDrugsDB]
14. Binding partners, no direction known: [this gene product] [HINT, HPRD; PMID 15526038, 20138030, 23035744, 24900610, 27140636, 27191504, 27425410, 30462502, 31097996, 31132435, 31138650, 31176713, 32019865, 33538594, 33570950, 33672269, 35255209, 36193860, 36265484, 7085778]; APP [DIP, HINT, HPRD; PMID 9325095, 12427014]; COLQ [HINT, HPRD, Lit-BM-17; PMID 15526038, 12609505]

Intercellular roles and location: cell surface, extracellular, intracellular, plasma membrane, plasma membrane peripheral, receptor, secreted

Target: ACHE
Identifier: P22303
Protein name: Acetylcholinesterase